NLRC5: pathway-derived functional interactions
Reactome functional interaction network. Organism: Homo sapiens.

NLRC5 inhibits (-) [inhibition, same complex, shared input] CHUK, IKBKB.
NLRC5 inhibits (-) and is acted on by [activation, catalysis, inhibition] USP14.
NLRC5 is acted on by [catalysis] TRAF2, TRAF6.
NLRC5 is acted on by [expression control] STAT1.
NLRC5 is functionally linked, without direction, to [same complex, same reaction, shared input] IFIH1, RIGI, RNF135, TRIM25, TRIM4.
NLRC5 is functionally linked, without direction, to [same reaction] MAVS, NLRX1.
NLRC5 is functionally linked, without direction, to [shared input] RPS27A, UBA52, UBB, UBC.